Reaction: H+ + NADPH + Butanal <-> NADP+ + 1-Butanol (SABIO-RK)

Arabidopsis thaliana: With NAD(+) or NADP(+) as acceptor (EC 1.1.1), AKR4C9 (Q0PGJ6). Source: NADPH-dependent reductases involved in the detoxification of reactive carbonyls in plants (PMID 21169366).
  H+ + NADPH + Butanal => 1-Butanol + NADP+; rate law Michaelis-Menten; recombinant; pH 7; kcat/Km(Butanal) 3000 M^-1 s^-1, concentration(NADPH) 0.0001 M, Km(Butanal) 0.0069 M, kcat 21 s^-1
Arabidopsis thaliana: With NAD(+) or NADP(+) as acceptor (EC 1.1.1), ChlADR1 (Q9FZ42). Source: NADPH-dependent reductases involved in the detoxification of reactive carbonyls in plants (PMID 21169366).
  Butanal + NADPH + H+ => NADP+ + 1-Butanol; rate law Michaelis-Menten; recombinant; pH 7; Km(Butanal) 0.01 M, concentration(NADPH) 0.0001 M, kcat/Km(Butanal) 430 M^-1 s^-1, kcat 4.3 s^-1
Arabidopsis thaliana: With NAD(+) or NADP(+) as acceptor (EC 1.1.1), ChlADR2 (Q9SQR2). Source: NADPH-dependent reductases involved in the detoxification of reactive carbonyls in plants (PMID 21169366).
  Butanal + H+ + NADPH => NADP+ + 1-Butanol; rate law Michaelis-Menten; recombinant; pH 7; Km(Butanal) 0.0078 M, concentration(NADPH) 0.0001 M, kcat 29.6 s^-1, kcat/Km(Butanal) 3800 M^-1 s^-1
Arabidopsis thaliana: With NAD(+) or NADP(+) as acceptor (EC 1.1.1), SDR2b (Q9ZUH5). Source: NADPH-dependent reductases involved in the detoxification of reactive carbonyls in plants (PMID 21169366).
  NADPH + Butanal + H+ => NADP+ + 1-Butanol; rate law Michaelis-Menten; recombinant; pH 7; concentration(NADPH) 0.0001 M, kcat/Km(Butanal) 230 M^-1 s^-1, Km(Butanal) 0.04 M, kcat 9.1 s^-1
Bacillus subtilis: With NAD(+) or NADP(+) as acceptor (EC 1.1.1), yhdN (P80874). Source: Structural and catalytic diversity in the two family 11 aldo-keto reductases (PMID 15019785).
  Butanal + NADPH + H+ => NADP+ + 1-Butanol; rate law Substrate inhibition; pH 7, 25 °C; concentration(NADPH) 0.00025 M, concentration(Butanal) 0.255 M, Km(Butanal) 0.00151 M, kcat 3.96 s^-1
Bos taurus: prostaglandin-F synthase (EC 1.1.1.188), AKR1C3 (P52897). Source: Purification and characterization of prostaglandin F synthase from bovine liver (PMID 1605628).
  NADPH + H+ + Butanal => 1-Butanol + NADP+; tissue liver; concentration(Butanal) 0 to 0.001 M, concentration(NADPH) 0.0005 M, Vmax 1.817e-06 mol s^-1 g^-1
Candida intermedia: aldehyde reductase (EC 1.1.1.21). Source: Multiple forms of xylose reductase in Candida intermedia: comparison of their functional properties using quantitative structure-activity relationships, steady-state kinetic analysis, and pH studies (PMID 14690376).
  NADPH + H+ + Butanal => NADP+ + 1-Butanol; rate law Michaelis-Menten; pH 7, 25 °C; kcat/Km(Butanal) 930 M^-1 s^-1, concentration(NADPH) 0.00022 M, Km(Butanal) 0.023 M, kcat 21.2 s^-1
Clostridium acetobutylicum: alcohol dehydrogenase (NADP+) (EC 1.1.1.2). Source: Clostridium acetobutylicum mutants that produce butyraldehyde and altered quantities of solvents (PMID 16347493).
  1-Butanol + NADP+ => Butanal + H+ + NADPH; pH 8.5, 22 °C; concentration(unknown compound) 0.25 mg/ml, concentration(1-Butanol) 0 to 0.05 M, concentration(NADP+) 0.00032 M, Km(1-Butanol) 0.0085 M
  NADP+ + 1-Butanol => NADPH + H+ + Butanal; Km(1-Butanol) 0.08 M, concentration(NADP+) 0.00032 M, concentration(Enzyme) 0.25 mg/ml, concentration(1-Butanol) 0 to 0.05 M
Cryptococcus flavus: aldehyde reductase (EC 1.1.1.21).
  Butanal + H+ + NADPH => NADP+ + 1-Butanol; rate law Michaelis-Menten; recombinant; pH 7, 25 °C; kcat 13.3 s^-1, kcat/Km(Butanal) 1700 M^-1 s^-1, Km(Butanal) 0.0079 M, concentration(NADPH) 0.00022 M
Escherichia coli: alcohol dehydrogenase (NADP+) (EC 1.1.1.2), yqhD (Q46856). Source: Crystal structure of E.coli alcohol dehydrogenase YqhD: evidence of a covalently modified NADP coenzyme (PMID 15327949).
  NADP+ + 1-Butanol => NADPH + H+ + Butanal; recombinant; pH 7.7, 22 °C; concentration(1-Butanol) 0 to 0.1 M, kcat/Km(1-Butanol) 0.1167 M^-1 s^-1, kcat 0.004333 ± 0.0001667 s^-1, concentration(unknown compound) 6e-07 M, Km(1-Butanol) 0.036 ± 0.0035 M, concentration(NADP+) 0.0005 M
Gallus gallus: alcohol dehydrogenase (NADP+) (EC 1.1.1.2). Source: Isolation and characterization of multiforms of aldehyde reductase in chicken kidney (PMID 6343086).
  NADPH + H+ + Butanal => 1-Butanol + NADP+; tissue kidney; rate law Michaelis-Menten; pH 6, 25 °C; Vmax 3.817e-05 mol s^-1 g^-1, Km(Butanal) 0.0011 M, concentration(NADPH) 8e-05 M, concentration(Butanal) 0 to 0.0037 M
Homo sapiens: alcohol dehydrogenase (NADP+) (EC 1.1.1.2). Source: Purification and properties of human liver aldehyde reductases (PMID 6753936).
  Butanal + NADPH + H+ => 1-Butanol + NADP+; tissue liver; rate law Michaelis-Menten; pH 5.3, 37 °C; concentration(NADPH) 0.0001 M, Km(Butanal) 8.3e-05 M
Homo sapiens: alcohol dehydrogenase (NADP+) (EC 1.1.1.2), AKR1A1 (P14550). Source: Purification and properties of NADPH-dependent aldehyde reductase from human liver (PMID 16919).
  NADPH + Butanal + H+ => NADP+ + 1-Butanol; tissue liver; rate law Michaelis-Menten; pH 7, 25 °C; kcat 0.67 s^-1, Km(Butanal) 0.0013 M, concentration(NADPH) 0.0001 M
Homo sapiens: alcohol dehydrogenase (NADP+) (EC 1.1.1.2), AKR1A1 (P14550). Source: Purification and properties of human liver aldehyde reductases (PMID 6753936).
  NADPH + Butanal + H+ => NADP+ + 1-Butanol; tissue liver; rate law Michaelis-Menten; pH 7, 37 °C; concentration(NADPH) 0.0001 M, Km(Butanal) 0.00769 M
Mus musculus: With NAD(+) or NADP(+) as acceptor (EC 1.1.1). Source: Mouse liver dihydrodiol dehydrogenases. Identity of the predominant and a minor form with 17 beta-hydroxysteroid dehydrogenase and aldehyde reductase (PMID 3276326).
  NADPH + H+ + Butanal => 1-Butanol + NADP+; tissue liver; pH 6, 25 °C; Km(Butanal) 0.005 M, concentration(NADPH) 8e-05 M, Vmax 0.0003833 mol s^-1 g^-1
Mus musculus: With NAD(+) or NADP(+) as acceptor (EC 1.1.1), Akr1c21 (Q91WR5). Source: Mouse liver dihydrodiol dehydrogenases. Identity of the predominant and a minor form with 17 beta-hydroxysteroid dehydrogenase and aldehyde reductase (PMID 3276326).
  Butanal + H+ + NADPH => 1-Butanol + NADP+; tissue liver; pH 6, 25 °C; concentration(NADPH) 8e-05 M, Km(Butanal) 0.000308 M, Vmax 1.067e-05 mol s^-1 g^-1
Mus musculus: alcohol dehydrogenase (NADP+) (EC 1.1.1.2), Akr1a1 (Q9JII6). Source: Resolution and partial characterization of two aldehyde reductases of mammalian liver (PMID 15991).
  Butanal + NADPH + H+ => NADP+ + 1-Butanol; tissue liver; pH 5.4, 25 °C; concentration(NADPH) 7.5e-05 M, Vmax 3.333e-05 katal l^-1, Km(Butanal) 8e-05 M
Mycobacterium bovis: alcohol dehydrogenase (NADP+) (EC 1.1.1.2), adhC (P0A4X1). Source: Overexpression, purification and characterization of Mycobacterium bovis BCG alcohol dehydrogenase (PMID 10336611).
  H+ + Butanal + NADPH => NADP+ + 1-Butanol; rate law Michaelis-Menten; recombinant; pH 7.3, 22 °C; kcat 4.6 ± 0.2 s^-1, concentration(NADPH) 0.00025 M, kcat/Km(Butanal) 2.3e+04 M^-1 s^-1, Km(Butanal) 0.0002 ± 2.5e-05 M
  1-Butanol + NADP+ => Butanal + NADPH + H+; rate law Michaelis-Menten; recombinant; pH 8.8, 22 °C; kcat 4.6 ± 0.2 s^-1, concentration(NADPH) 0.00025 M, Km(1-Butanol) 0.3 ± 0.0184 M, kcat/Km(1-Butanol) 20 M^-1 s^-1
Mycobacterium smegmatis: alcohol dehydrogenase (NADP+) (EC 1.1.1.2), adhc1 (P0CH36). Source: Molecular and biochemical characterisation of Mycobacterium smegmatis alcohol dehydrogenase C (PMID 11257547).
  H+ + NADPH + Butanal => NADP+ + 1-Butanol; pH 7.3; kcat/Km(Butanal) 7.75e+04 M^-1 s^-1, kcat 16.6 s^-1, concentration(NADPH) 0.00025 M, Km(Butanal) 0.000215 M
Pyrococcus furiosus: alcohol dehydrogenase (EC 1.1.1.1), adhA (O73949). Source: Genetic and biochemical characterization of a short-chain alcohol dehydrogenase from the hyperthermophilic archaeon Pyrococcus furiosus (PMID 11358525).
  1-Butanol + NADP+ => NADPH + H+ + Butanal
Saccharomyces cerevisiae: alcohol dehydrogenase (NADP+) (EC 1.1.1.2). Source: Purification and characterization of a novel NADP-dependent branched-chain alcohol dehydrogenase from Saccharomyces cerevisiae (PMID 9327572).
  Butanal + H+ + NADPH => NADP+ + 1-Butanol; rate law Substrate inhibition; pH 6.7, 30 °C; Ki(Butanal) 0.0166 M, concentration(NADPH) 0.00015 M, Km(Butanal) 0.00276 M, kcat/Km(Butanal) 2.1e+04 M^-1 s^-1, kcat 57 s^-1
Sus scrofa: alcohol dehydrogenase (NADP+) (EC 1.1.1.2), AKR1A1 (P50578). Source: The purification and properties of an NADPH-linked aldehyde reductase from pig brain (PMID 4145890).
  NADPH + Butanal + H+ => NADP+ + 1-Butanol; tissue brain; pH 7.2, 30 °C; concentration(NADPH) 0.00015 M, Km(Butanal) 0.04 M